LTBR: pathway-derived functional interactions
Reactome functional interaction network. Organism: Homo sapiens.

- LTBR is acted on by [catalysis] ADRM1, PSMA1, PSMA2, PSMA3, PSMA4, PSMA5, PSMA6, PSMA7, PSMB1, PSMB2, PSMB3, PSMB4, PSMB5, PSMB6, PSMB7, PSMC1, PSMC2, PSMC3, PSMC4, PSMC5, PSMC6, PSMD1, PSMD11, PSMD12, PSMD13, PSMD14, PSMD2, PSMD3, PSMD6, PSMD7, PSMD8, SEM1.
- LTBR is acted on by [expression control] CEBPB, NR3C1.
- LTBR is functionally linked, without direction, to [same complex, same reaction, shared input] BIRC2, BIRC3, MAP3K14, TRAF2, TRAF3.
- LTBR is functionally linked, without direction, to [same complex, shared input] LTA, LTB, TNFSF14.